demethylmenaquinol-8 biosynthesis II (MetaCyc pathway; reactions matched in BKMS-react)

-  (EC 2.5.1.M27): all-trans-octaprenyl diphosphate + 1,4-dihydroxy-6-naphthoate = 6-carboxy-2-demethylmenaquinol-8 + diphosphate
   note: natural substrates
   ids: MetaCyc RXN-22597
-  (EC 4.1.1.M24): 6-carboxy-2-demethylmenaquinol-8 + H+ = demethylmenaquinol-8 + CO2
   note: natural substrates
   ids: MetaCyc RXN-22598
Gene names in square brackets are Swiss-Prot proteins with that EC number.